MNXR169040: reaction in the MetaNetX namespace

Reaction: reduced [NADPH--hemoprotein reductase] (MNXM1090405) + 17beta-estradiol (MNXM733896) + O2 (MNXM735438) = oxidized [NADPH--hemoprotein reductase] (MNXM1090406) + 16alpha,17beta-estriol (MNXM2673) + H2O (WATER)
Not balanced or not checked.
Compounds:
- reduced [NADPH--hemoprotein reductase] (MNXM1090405; rheaG:11964)
- 17beta-estradiol (MNXM733896; chebi:16469), C18H24O2, charge 0, SMILES C[C@]12CC[C@@H]3C4=CC=C(O)C=C4CC[C@H]3[C@@H]1CC[C@@H]2O
- O2 (MNXM735438; chebi:15379), O2, charge 0, SMILES O=O
- oxidized [NADPH--hemoprotein reductase] (MNXM1090406; rheaG:11965)
- 16alpha,17beta-estriol (MNXM2673; chebi:27974), C18H24O3, charge 0, SMILES C[C@]12CC[C@@H]3C4=C(C=C(O)C=C4)CC[C@H]3[C@@H]1C[C@@H](O)[C@@H]2O
- H2O (WATER; mnx:WATER), H2O, charge 0, SMILES [H]O[H]

The same reaction in each source database:
- Rhea 47332: 17beta-estradiol + reduced [NADPH--hemoprotein reductase] + O2 = 16alpha,17beta-estriol + oxidized [NADPH--hemoprotein reductase] + H2O + H(+)
